WEE1 (WEE1 homolog (S. pombe))
Signalling relations curated in SPIKE. Organism: Homo sapiens.

- Upstream: CHEK1 activates (+) WEE1 by phosphorylation. Phosphorylation of Wee1 by Chk1 stimulates Wee1 kinase activity.Generated from Reactome catalysis kinase_activity_of_Chk1__nucleoplasm_2 and reaction Phosphorylation of Wee1 kinase by Chk1(Phosphorylation_of_Wee1_kinase_by_Chk1) [Coleman 1993, PMID 7681363] [Watanabe 2004, PMID 15070733] [Mizuarai 2009, PMID 19500427] [Parker 1993, PMID 8515817]
- Upstream: SCF-beta-TrCP inhibits (-) WEE1 by ubiquitination. lEADS TO PROTEOSOME DEGREDATION

Nat Rev Mol Cell Biol. 2008 Apr;9(4):297-308. [Branzei 2008, PMID 18285803]
- Upstream: PLK1 inhibits (-) WEE1 by phosphorylation [Branzei 2008, PMID 18285803]
- Upstream: MIR195 inhibits (-) WEE1 by mrna stability [ 0, PMID 19823043] [Wan 2011, PMID 21741842]
- Upstream: CDK1 inhibits (-) WEE1 by phosphorylation [Branzei 2008, PMID 18285803]
- Upstream: HSP90 activates (+) WEE1 by physical interaction [Tse 2009, PMID 18820127]
- Upstream: 14-3-3 activates (+) WEE1 by physical interaction [Lee 2001, PMID 11251070] [Bhalla 2002, PMID 11983052]
- Upstream: CSNK2B activates (+) the regulation of WEE1 by PLK1 by physical interaction, acting on WEE1 [Yde 2008, PMID 18469858]
- Upstream: CSNK2B inhibits (-) WEE1 by physical interaction [Yde 2008, PMID 18469858]
- Upstream: CycB-Cdc2 inhibits (-) WEE1 by phosphorylation [Watanabe 2004, PMID 15070733]
- Upstream: CDCA3 inhibits (-) WEE1 [Yoshida 2005, PMID 15733861]
- Upstream: CK2 inhibits (-) WEE1 by phosphorylation [Watanabe 2005, PMID 16085715]
- Upstream: BTRC inhibits (-) WEE1 by ubiquitination [Watanabe 2005, PMID 16085715]
- Downstream: WEE1 activates (+) CycE-Cdk2, acting on CCNE1. CDTYPE:STATE_TRANSITIONGenerated from Curie catalysis re329_c_s411 and reaction (re329) [Calzone 2008, PMID 18319725]
- Downstream: WEE1 activates (+) cyclin B1*/CDC2 by phosphorylation, acting on CCNB1. Wee1, a nuclear kinase, phosphorylates cyclin B1:Cdc2  on tyrosine 15 inactivating the complex.Generated from Reactome catalysis kinase_activity_of_Wee1__nucleoplasm_ and reaction Wee1- mediated phosphorylation of Cyclin B1:phospho-Cdc2 complexes(Wee1__mediated_phosphorylation_of_Cyclin_B1_phospho_Cdc2_complexes) [Parker 1992, PMID 1384126]
- Downstream: WEE1 activates (+) SCF-beta-TrCP, acting on SKP1 [Branzei 2008, PMID 18285803]
- Downstream: WEE1 inhibits (-) CDK1 by phosphorylation. Extracted automatically from Kegg XML filespath:hsa04110 [Branzei 2008, PMID 18285803]
- Downstream: WEE1 inhibits (-) CycB-Cdc2 by phosphorylation, acting on Cyclin B [cytosol] [Heald 1993, PMID 8348613]
- Interacts with: YWHAB (Y2H) [PMID 10775038, 17145710]; YWHAG (Y2H) [PMID 17145710]; YWHAZ [PMID 15161933]; RAPGEF4 (IP) [PMID 16713569]; SFN [PMID 15778465]; BTRC (Y2H) [PMID 15070733, 17145710]; NEK6 (Y2H) [PMID 17145710]; HSP90 (IP) [PMID 18820127]; CRK (IP) [PMID 16713569]; PLK1 (Y2H) [PMID 15070733, 17145710]; FBXW11 (Y2H) [PMID 15070733, 17145710]